Pathway figure: Inhibition of Human Prostate and Bladder Smooth Muscle Contraction, Vasoconstriction of Porcine Renal and Coronary Arteries, and Growth-Related Functions of Prostate Stromal Cells by Presumed Small Molecule GAq/11 Inhibitor, YM-254890
Paper: Inhibition of Human Prostate and Bladder Smooth Muscle Contraction, Vasoconstriction of Porcine Renal and Coronary Arteries, and Growth-Related Functions of Prostate Stromal Cells by Presumed Small Molecule Gαq/11 Inhibitor, YM-254890. Alexander Tamalunas, et al. Front Physiol. 2022;13:884057. PMC9168773, F1

Caption: Presumed intracellular signaling pathways of G-protein coupled receptors (GPCRs) in smooth muscle contraction. GPCR activation leads to shared, but possibly also to family- or subtype-specific responses in intracellular signaling, the latter being imparted by different patterns of G protein coupling. Gαq/11 proteins may preferentially activate phospholipase (PLC)-β, leading to the production of inositol-1,4,5-trisphosphate (IP3) and diacylglycerol (DAG). Gα12/13 proteins interact with RhoGEFs and consequently preferentially active RhoA/Rho kinase. The Gαs protein family activates adenylate cyclase, while the Gαi/o protein family inhibits the enzyme. (A) α1-adrenoceptor with its subtypes (α1A,B,D), activated by methoxamine (MXE), phenylephrine (PE), and noradrenaline (NA). All three subtypes are present in the hyperplastic prostate at a ratio of 85:1:14 for α1A:α1B:α1D. (B) Thromboxane receptor (TP), activated by the thromboxane A2 analog U46619. (C) Endothelin A receptor (ETA), activated by endothelin-1 (ET-1). (D) Muscarinic receptor with its subtypes M1-5. All subtypes of muscarinic receptors are activated by methacholine (MCH), while carbachol (CCH) only activates subtypes M1, M3-5. Human detrusor smooth muscle predominantly contains subtypes M2 and M3 at a ratio of 3:1. After . Previously supposed, receptor-specific preferences in G protein coupling and intracellular receptors are indicated by different arrow sizes (bold, presumably predominant pathway for a receptor) (see text for details). * presumed signaling pathway of M3 receptors in the human detrusor.
